Organism: Homo sapiens
Source: OmniPath curated transcription factor targets

Targets, with the resources that list them (2):
- MITF (melanocyte inducing transcription factor): CollecTRI, DoRothEA, ExTRI, GOA, TRRUST; PMID 11478782
- SYTL4 (synaptotagmin like 4): CollecTRI, DoRothEA, DoRothEA-A, ExTRI, HTRI, HTRIdb, TRRUST; PMID 16831872

Transcription factor: ONECUT2 (one cut homeobox 2)
